Subunit: IKBKB
Organism: Homo sapiens

Complexes listed under this subunit:
- IKBKB x6 [PDB; PDB:4e3c, PDB:4kik, PDB:8omv]
- IKKB-NIK complex: IKBKB, MAP3K14 [CORUM, Compleat; PMID 9346485]